RPS27A: innate immunity interactions
Curated in InnateDB. Organism: Homo sapiens.

- Complex of 17 interactors (physical association). anti tag coimmunoprecipitation, epithelial cell, embryonic kidney cell line, PMID 21827211
- ISG15 interacts with RPS27A (physical association). affinity chromatography technology, PMID 16009940; unspecified method, epithelial cell, cervical cancer cell line, PMID 16009940
- SQSTM1 physically interacts with RPS27A (physical interaction). ubiquitin binding, PMID 12857745; pull down, PMID 17389358; surface plasmon resonance, PMID 16007098